Synthetic Cannabinoid Agonist WIN 55212-2 Targets Proliferation, Angiogenesis, and Apoptosis via MAPK/AKT Signaling in Human Endometriotic Cell Lines and a Murine Model of Endometriosis
Synthetic Cannabinoid Agonist WIN 55212-2 Targets Proliferation, Angiogenesis, and Apoptosis via MAPK/AKT Signaling in Human Endometriotic Cell Lines and a Murine Model of Endometriosis. Harshavardhan Lingegowda, et al. Front Reprod Health. 2021;3:726936. PMC9580784, F6

Summary of the signaling cascade triggered by cannabinoid receptor activation in endometriosis. A summary of the downstream signal alteration upon cannabinoid receptor activation is outlined in this schematic representation. Protein kinases, such as MAPK (p38) and PI3K/Akt family members, are involved in cell growth, migration, and survival under normal circumstances. Endometrial tissues have been identified to possess higher activity of kinases such as MAPK and Akt, which contribute to increased proliferation. Protein levels assessed in this study show that CB1 and CB2 receptor activation by WIN 55 leads to downstream modulation of important MAPK family proteins, such as Erk 1/2, p38, JNK, c-JUN, p53 and HSP27, as well as PI3K/Akt axis to trigger autophagy and eventually apoptosis through caspase-dependent and/or independent pathway. The use of red and green colors within the labeling represents downregulation and upregulation, respectively.
